Caption: Role of Ang II signaling in adverse myocardial remodeling. Solid connecting arrows = enzymatic pathway; broken arrows = peptide agonist interacting with its key receptor; Bold arrow = stimulatory effect. ACE: angiotensin-converting enzyme; AT1R: Ang II type 1 receptor; ATF3: Activating transcription factor 3; CaMKII: Ca2+/calmodulin-dependent protein kinases II; ERK: extracellular signal-regulated kinase; IL-6: interleukin-6; JAK2-STAT: Janus Kinase 2-signal transducer and activator of transcription system; JNK: C-jun-N-terminal kinase; MAPK: mitogen-activated protein kinase; MasR: Ang 1–7 receptor; MCP-1: monocyte chemoattractant protein 1; MMIF: macrophage migration inhibitory factor; MMP: matrix metalloproteinase; NADPH: nicotinamide adenine dinucleotide phosphate; NFκB: nuclear factor kappa-light-chain-enhancer of activated B cells; PKC: protein kinase C; ROS: reactive oxygen species; TGF-β1: transforming growth factor-β1; TNF-α: tumor necrosis factor-α [].
Paper: Ventricular wall biomaterial injection therapy after myocardial infarction: Advances in material design, mechanistic insight and early clinical experiences. Yang Zhu, et al. Biomaterials. ;129:37-53. PMC5827941, F5
Pathway figure: Role of Ang II signaling in adverse myocardial remodeling
